Protein–protein interaction network
Several genes involved in the JAK-STAT pathway may act as prognostic markers in pancreatic cancer identified by microarray data analysis. Chun Pang, et al. Medicine (Baltimore). 2018 Dec;97(50):e13297. PMC6320066, F2

Protein–protein interaction network. Red triangle represents up-regulated gene, and the green inverted triangle represents down-regulated gene.
